Osmoregulated periplasmic glucan (OPG) biosynthesis in Xanthomonas citri pv. citri (strain 306)

Class: Glycan metabolism

Member: Phosphoglycerol transferase I, gene opgB (XAC0421), UniProt Q8PQA7, EC 2.7.8.20
  a phosphatidylglycerol + a membrane-derived-oligosaccharide D-glucose = a 1,2-diacyl-sn-glycerol + a membrane-derived-oligosaccharide 6-(glycerophospho)-D-glucose.
  Location: Cell inner membrane; Multi-pass membrane protein
  Evidence for the pathway: by sequence model
Member: Glucans biosynthesis protein D, gene opgD (XAC4284), UniProt Q8PEQ6
  Location: Periplasm
  Function: Probably involved in the control of the structural glucose backbone of osmoregulated periplasmic glucans (OPGs).
Member: Glucans biosynthesis glucosyltransferase H, gene opgH (XAC0618), UniProt Q8PPR7, EC 2.4.1.-
  Location: Cell inner membrane; Multi-pass membrane protein
  Function: Involved in the biosynthesis of osmoregulated periplasmic glucans (OPGs).
  Evidence for the pathway: by sequence model
